RHEA:27306: D-proline dehydrogenase

Enzyme classification: EC 1.5.99.13, D-proline dehydrogenase
Equation: D-proline + A = 1-pyrroline-2-carboxylate + AH2
Participants:
- D-proline [D-proline zwitterion]: CHEBI:57726; formula C5H9NO2, charge 0; SMILES O=C([O-])[C@H]1CCC[NH2+]1
- A [hydrogen acceptor]: CHEBI:13193; formula R, charge 0; SMILES *
- 1-pyrroline-2-carboxylate [1-pyrroline-2-carboxylic acid zwitterion]: CHEBI:39785; formula C5H7NO2, charge 0; SMILES O=C([O-])C1=[NH+]CCC1
- AH2 [hydrogen donor]: CHEBI:17499; formula H2R, charge 0; SMILES [H]*[H]
Reaction SMILES (left to right): O=C([O-])[C@H]1CCC[NH2+]1.*>>O=C([O-])C1=[NH+]CCC1.[H]*[H]
Status: approved, chemically balanced.
Cross-references: KEGG R09496; MetaCyc RXN-11185

Enzymes curated in Swiss-Prot (1 proteins, 1 organisms):
- Pyrobaculum islandicum (strain DSM 4184 / JCM 9189 / GEO3): dpdh, D-proline dehydrogenase (A1RVM8; experimental; PMID:11823469, PMID:18558115)

Literature: PMID:18558115, PMID:11823469
